Fluconazole
organism not stated, Comparative Toxicogenomics Database, MeSH D015725

Fluconazole results in decreased activity of protein:
- CYP17A1, CYP19A1 (PMID 31330226)
- CYP2C19, CYP2C9 (PMID 16556082)
- CYP3A4 (PMID 10466905)
- UGT2B7 (PMID 20092275)

Interactions in context:
- [Fluconazole results in decreased activity of CYP19A1 protein] which results in decreased chemical synthesis of Estrone (PMID 31330226)

Effects on cell and tissue processes:
- [Fluconazole results in decreased activity of CYP17A1 protein] which results in increased negative regulation of lyase activity, in Cell-Free System (PMID 31330226)
- [[Fluconazole results in decreased activity of CYP17A1 protein] which results in increased negative regulation of lyase activity] which results in decreased chemical synthesis of Androstenedione, in Cell-Free System (PMID 31330226)
- [Fluconazole results in decreased activity of CYP17A1 protein] which results in increased negative regulation of oxidoreductase activity, in Cell-Free System (PMID 31330226)
- [[Fluconazole results in decreased activity of CYP17A1 protein] which results in increased negative regulation of oxidoreductase activity] which results in decreased chemical synthesis of 17-alpha-Hydroxyprogesterone, in Cell-Free System (PMID 31330226)
